# The Ezrin/Radixin/Moesin-binding Phosphoprotein 50 (EBP50) Family (TC 8.A.24)

Transporter Classification Database family. Class 8: Accessory Factors Involved in Transport; subclass 8.A: Auxiliary transport proteins. 20 transport systems.

8.A.24.1.1  NHERF1; NHERF-1; EBP50; SlcA3R1. Na+/H+ exchanger regulatory factor (NHERF) proteins are a family of PSD-95/Discs-large/ZO-1 (PDZ)-scaffolding proteins, three of which (NHERFs 1-3) are localized to the brush border in kidney and intestinal epithelial cells. All NHERF proteins are involved in anchoring membrane proteins that contain PDZ recognition motifs to form multiprotein signaling complexes. These NHERF proteins exhibit differential mobility in membranes (Yang et al. 2013). Sites involved in binding to NPT2A (TC# 2.A.58.1.1) have been identified (Mamonova et al. 2015). Dynamic structures of the full-length NHERF1 influences signaling complex assembly (Bhattacharya et al. 2019). Thus, modulation of the intrinsic flexibility of NHERF1 by disease-associated point mutations alters assembly.
Example: SLC9A3R1 of Homo sapiens [Animals]
Protein: NHERF1 (O14745) - Na(+)/H(+) exchange regulatory cofactor NHE-RF1 - Homo sapiens (Human) - Endomembrane system / Peripheral membrane protein
Structures: 1G9O, 1GQ4, 1GQ5, 1I92, 1SGH, 2D10, 2JXO, 2KJD, 2KRG, 2OZF, 2M0T, 2M0U, 2M0V, 4JL7, 4LMM, 4MPA, 4N6X, 4PQW, 4Q3H, 6RQR
OMIM: 604990, 612287
PMIDs: 9314537, 9430655, 15489334, 12665801, 9096337, 10499588, 11684085, 11285285, 11956211, 12004055, 12080081, 12193606, 12403779, 12154080, 12145337, 12444018, 12830000, 12471024, 17081983, 17924679, 18088087, 18220336, 18669648, 19555689, 11304524, 11352585, 11882663, 15020681, 16615918, 18784102, 21269460, 22506049
Pfam: PF09007, PF00595

8.A.24.1.2  Solute carrier family 9, subfamily A (NHE3 cation proton antiporter 3 regulatory factor), member 3 regulator 2, SLC9A3R2, SNX27 (sorting nexin 27) or NHERF2 of 337 aas. It binds erzin and affects dexamethasone stimulated NHE3 activity (Yang et al. 2015). It also regulates several other transporters including CFTR (TC# 3.A.1.202.1) (Zhang et al. 2017). SNX27 directly interacts with DRA (SLC26A3; TC# 2.A.53.2.18) in early endosomes and mediates its direct recycling to facilitate high activity in lipid rafts in the apical plasma membrane (Bannert et al. 2020).
Example: SLC9A3R2 of Homo sapiens [Animals]
Protein: NHERF2 (Q15599) - Na(+)/H(+) exchange regulatory cofactor NHE-RF2 - Homo sapiens (Human) - Endomembrane system / Peripheral membrane protein
Structures: 2D11, 2HE4, 2OCS, 4P0C
PMIDs: 9054412, 9314537, 9096337, 9831664, 9671706, 15616553, 15489334, 10455146, 14623317, 15143197, 15302935, 15642748, 18669648, 19555689, 21269460, 16615918
Pfam: PF09007, PF00595

8.A.24.1.3  Na+/H+ exchange regulatory factor (NHERF) or discs large homologue 4, PSD-95, PSD95, Dig4, Digh4 of 724 aas and 0 TMSs. Acts to stabilize and organize membrane targeting of multiple transmembrane proteins, including many clinically relevant drug transporters. These PDZ proteins are normally abundant at apical membranes, where they tether membrane-delimited transporters. NHERF expression is particularly high at the apical membrane in polarized tissue such as intestinal, hepatic, and renal epithelial tissues (Walsh et al. 2015). DLG4 or PSD95 interacts with the cytoplasmic tail of NMDA receptor subunits and shaker-type potassium channels and is required for synaptic plasticity associated with NMDA receptor signaling. Overexpression or depletion of DLG4 changes the ratio of excitatory to inhibitory synapses in hippocampal neurons. Moreover, DLG4 may reduce the amplitude of ASIC3 acid-evoked currents by retaining the channel intracellularly. It also regulates the intracellular trafficking of ADR1B and controls AMPA-type glutamate receptor (AMPAR) immobilization at postsynaptic density, keeping the channels in an activated state in the presence of glutamate and preventing synaptic depression. This involves palmitoylation (Jeyifous et al. 2016). Stargazin in complex with PSD-95 or PSD-95-assembled postsynaptic complexes forms highly concentrated and dynamic condensates via phase separation, reminiscent of stargazin/PSD-95-mediated AMPAR synaptic clustering and trapping (Zeng et al. 2019). AMPA receptor (AMPAR) trafficking in long-term potentiation (LTP) of excitatory synaptic transmission is well established. PSD-95 captures AMPARs via an interaction with the AMPAR auxiliary subunits-transmembrane AMPAR regulatory proteins (TARPs). The TARP/PSD-95 complex is an essential interaction underlying AMPAR trafficking and LTP (Ravi et al. 2022).
Example: PSD95 of Homo sapiens [Animals]
Protein: DLG4 (P78352) - MAGUK scaffold protein DLG4 - Homo sapiens (Human) - Cell membrane / Peripheral membrane protein
Structures: 1KEF, 2MES, 3I4W, 3K82, 3ZRT, 5J7J, 5JXB, 6QJD, 6QJF, 6QJG, 6QJI, 6QJJ, 6QJK, 6QJL, 6QJN, 6SPV, 6SPZ

8.A.24.1.4  Group II metabotropic glutamate receptor, mGluR2/3, interacting protein, Grip2, of 1043 aas. May play a role as a localized scaffold for the assembly of multiprotein signaling complexes and as mediator of the trafficking of its binding partners at specific subcellular locations in neurons. In mutant mice, the mGluR2/3 agonist, LY379268, restores excitatory and inhibitory defects with similar efficiency as olanzapine in a two-hit schizophrenia mouse model (Engel et al. 2016).
Example: Grip2 of Rattus norvegicus (Rat)
Protein: Grip2 (Q9WTW1) - Glutamate receptor-interacting protein 2 - Rattus norvegicus (Rat) - Membrane / Peripheral membrane protein

8.A.24.1.5  Synaptojanin-2 binding protein, Omp25, of 145 aas with a C-terminal TMS (C-tail-anchored mitochondrial outer membrane protein) (Setoguchi et al. 2006).
Example: Omp25 of Homo sapiens
Protein: SYNJ2BP (P57105) - Synaptojanin-2-binding protein - Homo sapiens (Human) - 1 TMS - Mitochondrion outer membrane
Structures: 2ENO, 2JIK, 2JIN

8.A.24.1.6  MAGI-2 or MAGI2 of 1455 aas. Scaffold protein at synaptic junctions, assembling neurotransmitter receptors and cell adhesion proteins (Wu et al. 2000). It is a multi-PDZ domain scaffolding protein that interacts with several different ligands in brain, including hyperpolarization-activated cation channels, beta1-adrenergic receptors, and NMDA receptors. MAGI-2 is a strong candidate for linking TARP/AMPA receptor complexes to a wide range of other postsynaptic proteins and pathways (Deng et al. 2006).
Example: MAGI2 of Homo sapiens
Protein: MAGI2 (Q86UL8) - Membrane-associated guanylate kinase, WW and PDZ domain-containing protein 2 - Homo sapiens (Human) - Cytoplasm
Structures: 1UEP, 1UEQ, 1UEW, 1UJV, 1WFV

8.A.24.1.7  Disc large homolog, 1DLG1 or SAP97, of 904 aas and 0 TMSs. Essential multidomain scaffolding protein required for normal development and lymphocyte activation (Xavier et al. 2004). Recruits channels, receptors and signaling molecules to discrete plasma membrane domains in polarized cells. May play a role in adherens junction assembly, signal transduction, cell proliferation and synaptogenesis. Regulates the excitability of cardiac myocytes by modulating the functional expression of Kv4 and Kv1.5 channels (El-Haou et al. 2009).
Example: DLG1 of Homo sapiens
Protein: DLG1 (Q12959) - MAGUK scaffold protein DLG1 - Homo sapiens (Human) - Membrane / Peripheral membrane protein
Structures: 1PDR, 2M3M, 2OQS, 2X7Z, 3LRA, 3RL7, 3RL8, 3W9Y, 4AMH, 4G69

8.A.24.1.8  Stardust, Sdt, of 879 aas and 1 N-terminal TMS. Sdt is a scaffolding protein that stabilizes the transmembrane protein, Crumbs (TC# 9.B.87.1.11), a conserved regulator of apical-basal epithelial polarity (Das and Knust 2017).
Example: Sdt of Drosophila melanogaster (Fruit fly)
Protein: sdt (Q9W3H7) - RE21473p - Drosophila melanogaster (Fruit fly) - 1 TMS

8.A.24.1.9  Zonula occludens-1 (ZO-1) (tight junction protein, TJP1) of 1748 aas. Regulates intestinal barrier function (Nicolodi and Sicuteri 1996), gap and tight junctions (Giepmans 2006; Yun et al. 2017), the organic cation/carnitine transporter, OCTN2 (Jurkiewicz et al. 2017), and CFTR (Ruan et al. 2014) among others. It may have 4 C-terminal TMSs. Wine-processed Chuanxiong Rhizoma enhances efficacy of aumolertinib against EGFR mutant non-small cell lung cancer xenografts in nude mouse brain (Niu et al. 2023).
Example: ZO-1 of Homo sapiens
Substrates: molecule
Protein: TJP1 (Q07157) - Tight junction protein 1 - Homo sapiens (Human) - Cell membrane / Peripheral membrane protein / Cytoplasmic side
Structures: 2H2B, 2H2C, 2H3M, 2JWE, 2KXR, 2KXS, 2RCZ, 3CYY, 3LH5, 3SHU, 3SHW, 3TSV, 3TSW, 3TSZ, 4OEO, 4OEP, 4Q2Q, 4YYX

8.A.24.1.10  Golgi-associated PDZ and coiled-coil motif-containing protein, PIST or GOPC, of 462 aas and 1 possible N-terminal TMS. The protein plays a role in intracellular protein trafficking and degradation, but also regulates CFTR chloride currents and acid-induced ASIC3 currents by modulating cell surface expression of both channels (Cheng et al. 2004; He et al. 2004). It also regulates the intracellular trafficking of the ADR1B receptor and plays a role in autophagy. Overexpression results in CFTR intracellular retention and degradation in the lysosomes (Cheng et al. 2002). The retention of Golgi membrane proteins can also be mediated by the Bre5p/Ubp3p deubiquitinase complex (Wang et al. 2020).
Example: PIST of Homo sapiens
Protein: GOPC (Q9HD26) - Golgi-associated PDZ and coiled-coil motif-containing protein - Homo sapiens (Human) - Cytoplasm
Structures: 2DC2, 2LOB, 4E34, 4E35, 4JOE, 4JOF, 4JOG, 4JOH, 4JOJ, 4JOK, 4JOP, 4JOR, 4K6Y, 4K72, 4K75, 4K76, 4K78, 4NMO, 4NMP, 4NMQ, 4NMR, 4NMS, 4NMT, 4NMV, 4Q6H, 4Q6S, 5IC3, 5K4F, 6OV7, 6XNJ

8.A.24.1.11  CASK ser/thr protein kinase of 898 aas and 0 probable TMSs; it activates Eag (1.A.1.20.6).
Example: CASK of Drosophila melanogaster [Animals]
Protein: CASK (Q24210) - Peripheral plasma membrane protein CASK - Drosophila melanogaster (Fruit fly) - Cell membrane / Peripheral membrane protein

8.A.24.1.12  Glutamate receptor-interacting protein 1, GRIP1, of 1128 aas and possibly one C-terminal TMS. It may play a role as a localized scaffold for the assembly of multiprotein signaling complexes and as a mediator of the trafficking of its binding partners at specific subcellular location in neurons (Brückner et al. 1999). Through complex formation with NSG1, GRIA2 and STX12, it controls the intracellular fate of AMPAR and the endosomal sorting of the GRIA2 subunit toward recycling and membrane targeting. It regulates the surface expression and synaptic stabilization of AMPARs by direct interaction with several members of the AMPAR family, and thereby regulates synaptic plasticity in learning and memory (Tan et al. 2020).
Example: GRIP1 of Homo sapiens
Protein: GRIP1 (Q9Y3R0) - Glutamate receptor-interacting protein 1 - Homo sapiens (Human) - Cytoplasmic vesicle

8.A.24.1.13  Tight Junction Protein ZO3, TJPZO3, of 919 aas and 1 moderatedly hudrophobic potential TMS near the N-terminus of the protein. Its function may overlap with that of TJPZ1 (TC# 8.A.24.1.9). With TJP2 and TJP3, it participates in the junctional retention and stability of the transcription factor DBPA. TJP1, TJP2, and TJP3 are closely related scaffolding proteins that link tight junction (TJ) transmembrane proteins such as claudins, junctional adhesion molecules, and occludin to the actin cytoskeleton (Furuse et al. 1994, Fanning et al. 1998).
Example: TJPZO3 of Homo sapiens
Substrates: molecule
Protein: TJP3 (O95049) - Tight junction protein ZO-3 - Homo sapiens (Human) - 1 TMS - Cell membrane / Peripheral membrane protein / Cytoplasmic side

8.A.24.1.14  Na+/H+ exchange regulatory cofactor NHE-RF4, NHERF4, of 571 aas. It acts as a regulatory protein that associates with GUCY2C and negatively modulates its heat-stable enterotoxin-mediated activation (Scott et al. 2002). It stimulates SLC9A3 activity in the presence of elevated calcium ions (Zachos et al. 2008). Catalytic region mimetics in Na+ /H+ exchanger regulatory factor 4 suppress Guanylate Cyclase 2C activity to regulate enterotoxin triggered diarrhea (Ramananda et al. 2025).
Example: NHERF4 of Homo sapiens
Protein: NHERF4 (Q86UT5) - Na(+)/H(+) exchange regulatory cofactor NHE-RF4 - Homo sapiens (Human) - Cell membrane / Peripheral membrane protein

8.A.24.2.1  Syntenin-1, SDCBP, of 298 aas and 1 C-terminal TMS, is also called syndecan binding protein-1, scaffold protein Pbp1, and melanoma differentiation-associated protein 9 (MDA-9) (Mitsou et al. 2017). Multifunctional adapter protein involved in a diverse array of functions including trafficking of transmembrane proteins, neuro and immunomodulation, exosome biogenesis, and tumorigenesis (Philley et al. 2016). Syndecans can regulate stretch-activated ion channels. The structure and function of the syndecans have been reviewed (Mitsou et al. 2017). ESCRT-to-membrane coupling via ALIX/syntenin/syndecan-4 is required for completion of cytokinesis (Addi et al. 2020).
Example: Syntenin-1 of Homo sapiens
Protein: SDCBP (O00560) - Syntenin-1 - Homo sapiens (Human) - 1 TMS - Cell junction
Structures: 1N99, 1NTE, 1OBX, 1OBY, 1OBZ, 1R6J, 1V1T, 1W9E, 1W9O, 1W9Q, 1YBO, 4Z33

8.A.24.2.2  Amyloid-beta A4 precursor protein-binding family A member 1, Mint1 or APBA1, of 837 aas and 3 or more C-terminal TMSs. Mint1 functions in synaptic vesicle exocytosis by binding to Munc18-1, an essential component of the synaptic vesicle exocytotic machinery. It may also modulate processing of the amyloid-beta precursor protein (APP) and hence formation of APP-beta. Munc18 bridges the few syntaxin molecules residing on granules to the syntaxin cluster on the plasma membrane, suggesting that the number of syntaxins on vesicles determines docking and fusion probability (Borisovska 2018).
Example: Mint1 of Homo sapiens
Protein: APBA1 (Q02410) - Amyloid-beta A4 precursor protein-binding family A member 1 - Homo sapiens (Human) - 3 TMS - Golgi apparatus
Structures: 1AQC, 1U37, 1U38, 1U39, 1U3B, 1X11, 1X45, 1Y7N

8.A.24.2.3  Amyloid-beta A4 precursor protein-binding family A member 2, APBA2 or Mint2, of 749 aas and 3 or more C-terminal TMSs. Mint1 and 2, of the X11 protein family, are multidomain proteins composed of a conserved PTB domain and two C-terminal PDZ domains. They are involved in formation of multiprotein complexes, and two of the family members, X11alpha and X11beta, are expressed primarily in neurons. Through interactions with other neuronal proteins, they may modulate processing of APP and accumulation of Abeta (Rogelj et al. 2006).
Example: Mint2 of Homo sapiens
Protein: APBA2 (Q99767) - Amyloid-beta A4 precursor protein-binding family A member 2 - Homo sapiens (Human) - 1 TMS

8.A.24.2.4  Brain nitric oxide synthase, NOS1, of 1434 aas and probably 0 TMSs. It produces nitric oxide (NO) which is a messenger molecule with diverse functions throughout the body. In the brain and peripheral nervous system, NO displays many properties of a neurotransmitter. It probably has nitrosylase activity and mediates cysteine S-nitrosylation of cytoplasmic target proteins such SRR. Major depressive disorder (MDD) is one of the most common mental disorders. Sun et al. 2022 designed a fast-onset antidepressant that works by disrupting the interaction between the serotonin transporter (SERT; TC# 2.A.22.1.1) and neuronal nitric oxide synthase (nNOS) in the dorsal raphe nucleus (DRN). Chronic unpredictable mild stress (CMS) selectively increases the SERT-nNOS complex in the DRN in mice. Augmentation of SERT-nNOS interactions in the DRN causes a depression-like phenotype and accounts for CMS-induced depressive behaviors. Disrupting the SERT-nNOS interaction produces a fast-onset antidepressant effect by enhancing serotonin signaling in forebrain circuits. A small-molecule compound, ZZL-7 elicits an antidepressant effect 2 hours after treatment without undesirable side effects. This compound, or analogous reagents, may serve as a new, rapidly acting treatment for MDD (Sun et al. 2022).
Example: NOS1 of Homo sapiens
Protein: NOS1 (P29475) - Nitric oxide synthase 1 - Homo sapiens (Human) - Cell membrane / Peripheral membrane protein

8.A.24.3.1  PRKCA-binding protein, PICK1, of 229 aas and possibly one TMS near the N-terminus. It is a probable adapter protein that binds to and organizes the subcellular localization of a variety of membrane proteins containing PDZ recognition sequences. It is involved in the clustering of various receptors, possibly by acting at the receptor internalization level. It plays a role in synaptic plasticity by regulating the trafficking and internalization of AMPA receptors and may be regulated upon PRKCA activation. It may regulate ASIC1/ASIC3 channels.
Example: PICK1 of Homo sapiens
Protein: F6V107 - PRKCA-binding protein - Homo sapiens (Human) - Cell junction

8.A.24.3.2  PICK1 of 407 aas
Example: PICK1 of Pelodiscus sinensis (Chinese softshell turtle) (Trionyx sinensis)
Protein: K7G651 - PRKCA-binding protein - Pelodiscus sinensis (Chinese softshell turtle) - Cytoplasm